tungstate
Homo sapiens, Comparative Toxicogenomics Database, MeSH C045951

Tungstate results in decreased activity of protein:
- CA1, CA2, CA4, CA5A, CA9 (PMID 15664814)

Tungstate results in decreased expression of protein:
- IVL (PMID 7848924)

Interactions in context:
- PAPSS1 protein binds to and affects the metabolism of tungstate (PMID 15065880)
